Pathway figure: Citronellol Induces Necroptosis of Human Lung Cancer Cells via TNFA Pathway and Reactive Oxygen Species Accumulation
Paper: Citronellol Induces Necroptosis of Human Lung Cancer Cells via TNF-α Pathway and Reactive Oxygen Species Accumulation. WAN-NIEN YU, et al. In Vivo. 2019 Jul-Aug;33(4):1193-1201. PMC6689369, F4

Caption: . Summary of citronellol-induced necroptosis and ROS accumulation in human lung cancer NCI-H1299 cells.
